Pathway figure: Expression of Wnt-signaling pathway genes and their associations with miRNAs in colorectal cancer
Paper: Expression of Wnt-signaling pathway genes and their associations with miRNAs in colorectal cancer. Martha L. Slattery, et al. Oncotarget. 2018 Jan 19;9(5):6075-6085. PMC5814196, Figure 1
Possible Homo sapiens genes, matched automatically to the figure's text: MIR1246, MIR3651, MIR583, MIR378G, MIR4421, MIR5685, NLK, MIR650, NOTUM, CER1, LRP6, APC, SMAD4, SMAD3, BAMBI, SOST, SKP1, CUL1, SIAH1, MIR124-3, MIR1243, RHOA, INVS

Caption: . KEGG Wnt-Signaling Pathway: Dysregulated mRNA and miRNA in colorectal cancer.
